SCRIB (Homo sapiens): relations recorded in PhosphoSitePlus

SCRIB has its phosphorylation controlled by ROCK1 [PMID 17081983, 18212344, 18669648, 19276368, 20068231, 20071362 and 38 more].